MNXR147039: L-phenylalanine:oxygen oxidoreductase (decarboxylating)

Reaction: CO2 + 2-phenylacetamide = O2 + L-phenylalanine
Not balanced or not checked.
EC numbers: 1.11.1.21 (catalase peroxidase)

The same reaction in each source database:
- KEGG R00698 (L-phenylalanine:oxygen oxidoreductase (decarboxylating)): L-Phenylalanine + Oxygen <=> 2-Phenylacetamide + CO2
